Oncogenesis, Microenvironment Modulation and Clinical Potentiality of FAP in Glioblastoma: Lessons Learned from Other Solid Tumors
Oncogenesis, Microenvironment Modulation and Clinical Potentiality of FAP in Glioblastoma: Lessons Learned from Other Solid Tumors. Yixin Shi, et al. Cells. 2021 May;10(5):1142. PMC8151573, F1

The signaling pathway in FAP regulation. (a) Regulation of FAP expression via the TGFβ signaling pathway in GBM cells; (b) downstream signaling pathway regulated by activated FAP heterodimers leading to various effects on cancer cells, including proliferation and invasion, immunosuppression and epithelial-mesenchymal transition (EMT).

Candidate Homo sapiens genes, from OCR of the figure and alias matching: TGFB1, FAP, SHH, CCL2, PTEN, STAT3
